MNXR194108: reaction in the MetaNetX namespace

Reaction: AH2 (MNXM1105763) + Fe(II)-heme i (MNXM818369) = Fe(II)-heme o (MNXM1107744) + A (MNXM35) + H2O (WATER)
Not balanced or not checked.

The same reaction in each source database:
- Rhea 63392: Fe(II)-heme o + A + H2O = Fe(II)-heme i + AH2
